CellML model, repository NSR-Physiome/JSim: Guyton Model: volume_receptors

Publication: PMID 4334846

This is a CellML 1.1 version of the Volume Receptors Module of the Guyton Circulation model. To run, click on "Solve using OpenCell" and all dependent files and components will be imported. To run offline, please download all files from the workspace into the same directory and open "volume_receptors_parent.cellml" in OpenCell.
This CellML model has been validated. Due to the differences between procedural code (in this case C-code) and declarative languages (CellML), some aspects of the original model were not able to be encapsulated by the CellML model (such as the damping of variables). This may effect the transient behaviour of the model, however the steady-state behaviour would remain the same. The equations in this file and the steady-state output from the model conform to the results from the MODSIM program.
Arthur Guyton (1919-2003) was an American physiologist who became famous for his 1950s experiments in which he studied the physiology of cardiac output and its relationship with the peripheral circulation. The results of these experiments challenged the conventional wisdom that it was the heart itself that controlled cardiac output. Instead Guyton demonstrated that it was the need of the body tissues for oxygen which was the real regulator of cardiac output. The "Guyton Curves" describe the relationship between right atrial pressures and cardiac output, and they form a foundation for understanding the physiology of circulation.
The Guyton model of fluid, electrolyte, and circulatory regulation is an extensive mathematical model of human circulatory physiology, capable of simulating a variety of experimental conditions, and contains a number of linked subsystems relating to circulation and its neuroendocrine control.
This is a CellML translation of the Guyton model of the regulation of the circulatory system. The complete model consists of separate modules each of which characterise a separate physiological subsystems. The Circulation Dynamics is the primary system, to which other modules/blocks are connected. The other modules characterise the dynamics of the kidney, electrolytes and cell water, thirst and drinking, hormone regulation, autonomic regulation, cardiovascular system etc, and these feedback on the central circulation model. The CellML code in these modules is based on the C code from the programme C-MODSIM created by Dr Jean-Pierre Montani.
This particular CellML model describes the volume receptor nervous feedback mechanism. The volume receptors are considered to be activated by right atrial pressure (PRA), and feedback is provided to control non-muscle arterial resistance and venous tone.
There are several publications referring to the Guyton model. One of these papers is cited below:
Circulation: Overall Regulation, A.C. Guyton, T.G. Coleman, and H.J. Granger, 1972, Annual Review of Physiology , 34, 13-44. PubMed ID: 4334846

Component input_values
  values: PRA = 0.00852183 mmHg